benzyl benzoate
Xenopus laevis, Comparative Toxicogenomics Database, MeSH C006723

Interactions in context:
- benzyl benzoate analog binds to and results in increased activity of NR1I2.L protein (PMID 12198127)
